Pathway: heme O biosynthesis
Organism: Francisella tularensis subsp. tularensis (strain WY96-3418)

Class: Porphyrin-containing compound metabolism

Sub-pathway: heme O from protoheme
Step 1 of 1: Protoheme IX farnesyltransferase, gene cyoE (FTW_1801), UniProt A4IZX0, EC 2.5.1.141
  heme b + (2E,6E)-farnesyl diphosphate + H2O = Fe(II)-heme o + diphosphate [RHEA:28070]
  Location: Cell inner membrane; Multi-pass membrane protein
  Evidence for the pathway: by sequence model
